pyruvate fermentation to acetone

8 reactions in ModelSEED biochemistry, ordered through shared intermediates.

1. pyruvate oxidoreductase (rxn20651): CoA + Pyruvate + Oxidized-ferredoxins <=> CO2 + Acetyl-CoA + H+ + Reduced-ferredoxins. EC 1.2.7.1
2. Acetyl-CoA:acetyl-CoA C-acetyltransferase (rxn00178): 2 Acetyl-CoA <=> CoA + Acetoacetyl-CoA. EC 2.3.1.9; dG'0 5.7 +/- 0.6 kcal/mol (openTECR)
3. Acetoacetyl-CoA:acetate CoA-transferase (rxn00990): Acetate + Acetoacetyl-CoA <=> Acetyl-CoA + Acetoacetate. EC 2.8.3.-, 2.8.3.8; dG'0 -1.2 +/- 0.0 kcal/mol (openTECR)
4. Butanoyl-CoA:acetoacetate CoA-transferase (rxn00994): Butyryl-CoA + Acetoacetate <=> Butyrate + Acetoacetyl-CoA. EC 2.8.3.9; dG'0 2.8 +/- 1.5 kcal/mol (dGPredictor)
5. unnamed reaction (rxn43338): CoA => 2 Acetyl-CoA
6. unnamed reaction (rxn44633): Acetate => Acetyl-CoA + Acetoacetate
7. Acetoacetate carboxy-lyase (acetone-forming) (rxn00995): H+ + Acetoacetate => CO2 + Acetone. EC 4.1.1.4; dG'0 -7.8 +/- 1.1 kcal/mol (Group contribution)
8. unnamed reaction (rxn45876): CoA + Pyruvate + 2 Oxidized-ferredoxins <=> CO2 + Acetyl-CoA + H+ + 2 Reduced-ferredoxins

Classes: Fermentation of Pyruvate; ; Generation of Precursor Metabolite and Energy; Degradation/Utilization/Assimilation

Contained in: superpathway of Clostridium acetobutylicum solventogenic fermentation; superpathway of Clostridium acetobutylicum acidogenic and solventogenic fermentation

Contains: acetoacetate degradation (to acetyl CoA)